Pathway figure: What a Tangled Web We Weave: Emerging Resistance Mechanisms to Inhibition of the Phosphoinositide 3-kinase Pathway
Paper: What a Tangled Web We Weave: Emerging Resistance Mechanisms to Inhibition of the Phosphoinositide 3-kinase Pathway. Samuel J. Klempner, et al. Cancer Discov. ;3(12):10.1158/2159-8290.CD-13-0063. PMC3864542, F3a
Text mining of the figure suggests these Homo sapiens genes: WNT3A, WNT10A, WNT3, WNT11, WNT7A, WNT8A, WNT8B, WNT5A, PIK3CG, PIK3R3, WNT7B, WNT10B, WNT2, WNT1, AKT3, WNT5B, CTNNB1, WNT6, RPTOR, PIK3R5, PIK3R4, PIK3CD, PIK3CB, PIK3CA, WNT16, WNT4, WNT9B, AKT1, AKT2, WNT2B, MTOR, PIK3R6, WNT9A

Caption: High nuclear β-catenin confers resistance to AKT inhibition and coordinates with increased nuclear FOXO3a to promote metastases in colon cancer. Activation of the Wnt/β-catenin leads to nuclear accumulation of β-catenin, and activation of the PI3K-AKT pathway inhibits nuclear translocation of FOXO3a (A). The presence of high nuclear β-catenin and increased nuclear FOXO3a results in resistance to PI3K pathway inhibitors and promotes cell scattering and metastases (B). Reducing nuclear β-catenin through Wnt/β-catenin pathway inhibition reverses the metastatic potential and resistance to PI3K-AKT inhibitors, resulting in increased apoptosis (C). Dotted lines represent multiple steps not shown graphically, line strength represents relative activation. RTK; receptor tyrosine kinase, PI3K; phosphoinositide 3-kinase, AKT; protein kinase B, FOXO3a; forkhead box O3a, LEF; lymphoid enhancer factor, TCF; t-cell factor.
